EC 3.4.21.35: tissue kallikrein (BRENDA) (part 2 of 6)
Reaction: Preferential cleavage of Arg-/- bonds in small molecule substrates. Highly selective action to release kallidin (lysyl-bradykinin) from kininogen involves hydrolysis of Met-/- or Leu-/-. The rat enzyme is unusual in liberating bradykinin directly from autologous kininogens by cleavage at two Arg-/- bonds

Fiedler, F. Effects of secondary interactions on the kinetics of peptide and peptide ester hydrolysis by tissue kallikrein trypsin (1987), Eur. J. Biochem., 163, 303-312.
Organisms: Sus scrofa
Protein: form B; beta-kallikrein
Natural substrates and products: polypeptide + H2O -> peptides
Substrates and products: acetyl-2-aminohexanoic acid-Arg methyl ester + H2O -> acetyl-2-aminohexanoic acid-Arg + methanol; acetyl-Ala-Arg methyl ester + H2O -> acetyl-Ala-Arg + methanol; acetyl-D-Ala-Arg methyl ester + H2O -> acetyl-D-Ala-Arg + methanol; acetyl-D-Phe-Arg methyl ester + H2O -> acetyl-D-Phe-Arg + methanol; acetyl-Gly-Arg methyl ester + H2O -> acetyl-Gly-Arg + methanol; acetyl-Gly-Arg-Ser-Val-Gln + H2O -> acetyl-Gly-Arg + Ser-Val-Gln; acetyl-Ile-Arg methyl ester + H2O -> acetyl-Ile-Arg + methanol; acetyl-Leu-Arg methyl ester + H2O -> acetyl-Leu-Arg + methanol; acetyl-Met-Arg methyl ester + H2O -> acetyl-Met-Arg + methanol; acetyl-Phe-Arg methyl ester + H2O -> acetyl-Phe-Arg + methanol; acetyl-Phe-Arg-Ser-NH2 + H2O -> acetyl-Phe-Arg + Ser-NH2; acetyl-Phe-Arg-Ser-Val-Gln + H2O -> acetyl-Phe-Arg + Ser-Val-Gln; acetyl-Phe-Arg-Ser-Val-NH2 + H2O -> acetyl-Phe-Arg + Ser-Val-NH2; acetyl-Pro-Arg methyl ester + H2O -> acetyl-Pro-Arg + methanol; acetyl-Trp-2-aminohexanoic acid methyl ester + H2O -> ?; acetyl-Trp-Arg methyl ester + H2O -> acetyl-Trp-Arg + methanol; acetyl-Tyr-Arg methyl ester + H2O -> acetyl-Tyr-Arg + methanol; acetyl-Val-Arg methyl ester + H2O -> acetyl-Val-Arg + methanol; benzyloxycarbonyl-Pro-Gly-Arg methyl ester + H2O -> benzyloxycarbonyl-Pro-Gly-Arg + methanol; benzyloxycarbonyl-Pro-Phe-Arg methyl ester + H2O -> benzyloxycarbonyl-Pro-Phe-Arg + methanol; FSPFRSVQ + H2O -> FSPFR + SVQ; PFRSVQ + H2O -> PFR + SVQ; Phe-Arg-Ser-Val-Gln + H2O -> Phe-Arg + Ser-Val-Gln; RPPGFSPFRSVQ + H2O -> RPPGFSPFR + SVQ
KM: 0.0114 mM for benzyloxycarbonyl-Pro-Phe-Arg methyl ester (pH 9.0, 25°C); 0.0244 mM for acetyl-Phe-Arg methyl ester (pH 9.0, 25°C); 0.0249 mM for acetyl-Leu-Arg methyl ester (pH 9.0, 25°C); 0.027 mM for acetyl-Trp-Arg methyl ester (pH 9.0, 25°C); 0.04 mM for acetyl-Phe-Arg-Ser-Val-NH2 (pH 9.0, 25°C); 0.057 mM for PFRSVQ (pH 9.0, 25°C); 0.064 mM for FSPFRSVQ (pH 9.0, 25°C); 0.066 mM for RPPGFSPFRSVQ (pH 9.0, 25°C); 0.08 mM for acetyl-2-aminohexanoic acid-Arg methyl ester; 0.132 mM for acetyl-Tyr-Arg methyl ester (pH 9.0, 25°C); 0.153 mM for acetyl-Pro-Arg methyl ester (pH 9.0, 25°C); 0.182 mM for acetyl-Met-Arg methyl ester (pH 9.0, 25°C); 0.199 mM for acetyl-Ile-Arg methyl ester (pH 9.0, 25°C); 0.209 mM for benzyloxycarbonyl-Pro-Gly-Arg methyl ester; 0.21 mM for acetyl-Phe-Arg-Ser-NH2 (pH 9.0, 25°C); 0.283 mM for acetyl-Val-Arg methyl ester (pH 9.0, 25°C); 0.31 mM for acetyl-Phe-Arg-Ser-Val-Gln (pH 9.0, 25°C); 0.6 mM for acetyl-Ala-Arg methyl ester (pH 9.0, 25°C); 0.77 mM for acetyl-Gly-Arg methyl ester (pH 9.0, 25°C); 0.95 mM for acetyl-D-Phe-Arg methyl ester (pH 9.0, 25°C); 2.2 mM for Phe-Arg-Ser-Val-Gln (pH 9.0, 25°C); 2.5 mM for acetyl-D-Ala-Arg methyl ester (pH 9.0, 25°C); 26 mM for acetyl-Gly-Arg-Ser-Val-Gln (pH 9.0, 25°C)
kcat: 0.77 s-1 for acetyl-Gly-Arg-Ser-Val-Gln (pH 9.0, 25°C); 2.1 s-1 for acetyl-Phe-Arg-Ser-NH2 (pH 9.0, 25°C); 2.8 s-1 for Phe-Arg-Ser-Val-Gln (pH 9.0, 25°C); 4.6 s-1 for acetyl-D-Ala-Arg methyl ester (pH 9.0, 25°C); 5.7 s-1 for PFRSVQ (pH 9.0, 25°C); 5.7 s-1 for RPPGFSPFRSVQ (pH 9.0, 25°C); 6.4 s-1 for FSPFRSVQ (pH 9.0, 25°C); 6.8 s-1 for acetyl-Phe-Arg-Ser-Val-Gln (pH 9.0, 25°C); 11.6 s-1 for acetyl-Phe-Arg-Ser-Val-NH2 (pH 9.0, 25°C); 49 s-1 for acetyl-D-Phe-Arg methyl ester (pH 9.0, 25°C); 259 s-1 for benzyloxycarbonyl-Pro-Gly-Arg methyl ester (pH 9.0, 25°C); 385 s-1 for acetyl-Gly-Arg methyl ester (pH 9.0, 25°C); 438 s-1 for acetyl-Trp-Arg methyl ester (pH 9.0, 25°C); 537 s-1 for benzyloxycarbonyl-Pro-Phe-Arg methyl ester (pH 9.0, 25°C); 634 s-1 for acetyl-Leu-Arg methyl ester (pH 9.0, 25°C); 680 s-1 for acetyl-Tyr-Arg methyl ester (pH 9.0, 25°C); 682 s-1 for acetyl-Ala-Arg methyl ester (pH 9.0, 25°C); 727 s-1 for acetyl-Ile-Arg methyl ester (pH 9.0, 25°C); 806 s-1 for acetyl-Pro-Arg methyl ester (pH 9.0, 25°C); 915 s-1 for acetyl-Phe-Arg methyl ester (pH 9.0, 25°C); 964 s-1 for acetyl-Val-Arg methyl ester (pH 9.0, 25°C); 1180 s-1 for acetyl-2-aminohexanoic acid-Arg methyl ester (pH 9.0, 25°C); 1380 s-1 for acetyl-Met-Arg methyl ester (pH 9.0, 25°C)
pH optimum: 9 (assay at)
Temperature optimum: 25 °C (assay at)

Blaber, M.; Isackson, P.J.; Marsters, J.C.; Burnier, J.P.; Bradshaw, R.A. Substrate specificities of growth factor associated kallikreins of the mouse submandibular gland (1989), Biochemistry, 28, 7813-7819.
Organisms: Sus scrofa
Natural substrates and products: polypeptide + H2O -> peptides
Substrates and products: acetyl-Ala-Leu-Arg-p-nitroanilide + H2O -> acetyl-Ala-Leu-Arg + p-nitroaniline; acetyl-Ala-Thr-Arg-p-nitroanilide + H2O -> acetyl-Ala-Thr-Arg + p-nitroaniline; acetyl-Arg-p-nitroanilide + H2O -> acetyl-Arg + p-nitroaniline; acetyl-Glu-Leu-Arg-p-nitroanilide + H2O -> acetyl-Glu-Leu-Arg + p-nitroaniline; acetyl-Glu-Lys-Arg-p-nitroanilide + H2O -> acetyl-Glu-Lys-Arg + p-nitroaniline; acetyl-Glu-Phe-Arg-p-nitroanilide + H2O -> acetyl-Glu-Phe-Arg + p-nitroaniline; acetyl-Glu-Thr-Arg-p-nitroanilide + H2O -> acetyl-Glu-Thr-Arg + p-nitroaniline; Ala-Arg-Arg-7-amido-4-methylcoumarin + H2O -> Ala-Arg-Arg + 7-amino-4-methylcoumarin; benzyloxycarbonyl-Arg-p-nitroanilide + H2O -> benzyloxycarbonyl-Arg + p-nitroaniline; D-Val-Leu-Arg-p-nitroanilide + H2O -> D-Val-Leu-Arg + p-nitroaniline; D-Val-Leu-Lys-4-nitroanilide + H2O -> D-Val-Leu-Lys + 4-nitroaniline
Inhibitors (-): Zn2+
KM: 0.0183 mM for D-Val-Leu-Arg-p-nitroanilide (pH 8.5, 37°C); 0.02 mM for Ala-Arg-Arg-4-methylcoumarin 7-amide; 0.222 mM for acetyl-Ala-Leu-Arg-p-nitroanilide (pH 8.5, 37°C); 0.291 mM for acetyl-Glu-Lys-Arg-p-nitroanilide (pH 8.5, 37°C); 0.383 mM for N-alpha-acetyl-Arg-p-nitroanilide (pH 8.5, 37°C); 0.571 mM for acetyl-Ala-Thr-Arg-p-nitroanilide (pH 8.5, 37°C); 0.765 mM for acetyl-Glu-Phe-Arg-p-nitroanilide (pH 8.5, 37°C); 0.849 mM for acetyl-Glu-Leu-Arg-p-nitroanilide (pH 8.5, 37°C); 0.868 mM for D-Val-Leu-Lys-4-nitroanilide (pH 8.5, 37°C); 0.929 mM for acetyl-Glu-Thr-Arg-p-nitroanilide (pH 8.5, 37°C)
kcat: 0.029 s-1 for acetyl-Glu-Lys-Arg-p-nitroanilide (pH 8.5, 37°C); 0.154 s-1 for N-alpha-acetyl-Arg-p-nitroanilide (pH 8.5, 37°C); 0.38 s-1 for acetyl-Glu-Thr-Arg-p-nitroanilide (pH 8.5, 37°C); 0.72 s-1 for acetyl-Ala-Thr-Arg-p-nitroanilide (pH 8.5, 37°C); 4.1 s-1 for D-Val-Leu-Lys-4-nitroanilide (pH 8.5, 37°C); 6.6 s-1 for D-Val-Leu-Arg-p-nitroanilide (pH 8.5, 37°C); 6.62 s-1 for acetyl-Glu-Phe-Arg-p-nitroanilide (pH 8.5, 37°C); 6.74 s-1 for acetyl-Ala-Leu-Arg-p-nitroanilide (pH 8.5, 37°C); 9.2 s-1 for acetyl-Glu-Leu-Arg-p-nitroanilide (pH 8.5, 37°C)
Source tissue: pancreas; submandibular gland
pH optimum: 8.5 (assay at)
Temperature optimum: 37 °C (assay at)

Wang, J.; Chao, J.; Chao, L. Purification and characterization of recombinant tissue kallikrein from Escherichia coli and yeast (1991), Biochem. J., 276, 63-71.
Organisms: Rattus norvegicus
Natural substrates and products: polypeptide + H2O -> peptides
Substrates and products: kininogen + H2O -> kinin + ? (wild-type and recombinant enzyme); low-molecular-weight kininogen + H2O -> kallidin + kinin; Pro-Phe-Arg-7-amido-4-methylcoumarin + H2O -> Pro-Phe-Arg + 7-amino-4-methylcoumarin; Tosyl-Arg methyl ester + H2O -> Tosyl-Arg + methanol
Inhibitors (-): antipain (wild-type and recombinant enzyme); Aprotinin (wild-type and recombinant enzyme); leupeptin (wild-type and recombinant enzyme)
pH optimum: 9 (tosyl-Arg methyl ester hydrolase activity and kininogenase activity of wild-type and recombinant enzyme)
Cloning: expression in Escherichia coli and in yeast
Purification: recombinant enzyme

Xiong, W.; Chen, L.M.; Woodley-Miller, C.; Simson, J.A.V.; Chao, J. Idenification, purification, and localization of tissue kallikrein in rat heart (1990), Biochem. J., 267, 639-646.
Organisms: Rattus norvegicus
Natural substrates and products: polypeptide + H2O -> peptides
Substrates and products: kininogen + H2O -> kinin + ?; low-molecular-weight kininogen + H2O -> kallidin + kinin; Tosyl-Arg methyl ester + H2O -> Tosyl-Arg + methanol
Activators (+): Lima-bean trypsin inhibitor (stimulates); ovomucoid trypsin inhibitor (stimulates); Soybean trypsin inhibitor (at low concentrations)
Inhibitors (-): antipain; Aprotinin; leupeptin; Soybean trypsin inhibitor (at high concentrations)
Localisation: sarcoplasmic reticulum; specific granule (granules of rat atrial myocytes)
Source tissue: atrium; heart; myocyte

Bedi, G.S. Purification of rat urinary kallikrein: comparative studies with rat submandibular gland kallikrein-like serine protease (1992), Prep. Biochem., 22, 239-256.
Organisms: Rattus norvegicus
Natural substrates and products: polypeptide + H2O -> peptides
Substrates and products: benzoyl-Pro-Phe-Arg-p-nitroanilide + H2O -> benzoyl-Pro-Phe-Arg + p-nitroaniline; D-Val-Leu-Lys-4-nitroanilide + H2O -> D-Val-Leu-Lys + 4-nitroaniline; DL-Val-Leu-Arg-p-nitroanilide + H2O -> DL-Val-Leu-Arg + p-nitroaniline; tosyl-Gly-Pro-Arg-p-nitroanilide + H2O -> tosyl-Gly-Pro-Arg + p-nitroaniline
Inhibitors (-): Aprotinin; EDTA; leupeptin; PMSF; Soybean trypsin inhibitor (no inhibition)
KM: 0.103 mM for tosyl-Gly-Pro-Arg-p-nitroanilide (pH 8.0, 37°C); 0.45 mM for benzoyl-Pro-Phe-Arg-p-nitroanilide (pH 8.0, 37°C); 0.528 mM for D-Val-Leu-Lys-p-nitroanilide (pH 8.0, 37°C); 1.83 mM for DL-Val-Leu-Arg-p-nitroanilide (pH 8.0, 37°C)
Localisation: extracellular (secretion)
Source tissue: submandibular gland; urine
Subunits: x * 43000, urinary enzyme, SDS-PAGE
Molecular weight: 43000 Da (x * 43000, urinary enzyme, SDS-PAGE)
pH optimum: 8 (assay at)
Temperature optimum: 37 °C (assay at)
Purification: 427fold from submandibular gland; from urine

Girolami, J.P.; Pecher, C.; Bascands, J.L.; Cabos, G.; Adam, A.; Suc, J.M. Purification of human active urinary kallikrein: comparative inhibition studies of kininogenase and amidolytic activities (1989), Prep. Biochem., 19, 175-190.
Organisms: Homo sapiens
Natural substrates and products: polypeptide + H2O -> peptides
Substrates and products: citrated bovine plasma + H2O -> ?; citrated dog plasma + H2O -> ?; D-Val-Leu-Arg-p-nitroanilide + H2O -> D-Val-Leu-Arg + p-nitroaniline; human high molecular weight kininogen + H2O -> ?; kininogen + H2O -> kinin + ? (high molecular weight kininogen from human and rat); low-molecular-weight kininogen + H2O -> kallidin + kinin (human)
Metals and ions: Na+ (required for kininogenase activity)
Inhibitors (-): Aprotinin; Cd2+; Human plasma; human urine; kallikrein antibody; Na+ (inhibits amidase activity)
KM: 12.7 mM for human low molecular weight kininogen (pH 7.8, 37°C); 17.6 mM for human high molecular weight kininogen (pH 7.8, 37°C); 28.4 mM for D-Val-Leu-Arg-p-nitroanilide (pH 7.8, 37°C); 50.8 mM for citrated dog plasma (pH 7.8, 37°C); 61.1 mM for citrated bovine plasma (pH 7.8, 37°C)
Localisation: extracellular (secretion)
Source tissue: urine
pH optimum: 7.8 (assay at)
Temperature optimum: 37 °C (assay at)
Purification: 397fold; large scale

Chan, H.; Springman, E.B.; Clark, J.M. Expression and characterization of human tissue kallikrein variants (1998), Protein Expr. Purif., 12, 361-370.
Organisms: Homo sapiens
Natural substrates and products: the enzyme is implicated in the pathology of various inflammatory disorders, the enzyme is an attractive target for therapeutic intervention in diseases such as asthma, pancreatitis and rheumatoid arthritis; polypeptide + H2O -> peptides
Substrates and products: DL-Val-Leu-Arg-p-nitroanilide + H2O -> DL-Val-Leu-Arg + p-nitroaniline; low-molecular-weight kininogen + H2O -> kallidin + kinin; Pro-Phe-Arg-4-methylcoumarin 7-amide + H2O -> ?; Pro-Phe-Arg-7-amido-4-methylcoumarin + H2O -> Pro-Phe-Arg + 7-amino-4-methylcoumarin; succinyl-Val-Pro-Phe-thiobenzyl ester + H2O -> succinyl-Val-Pro-Phe + phenylmethanethiol
Inhibitors (-): Aprotinin
KM: 0.084 mM for Pro-Phe-Arg-4-methylcoumarin 7-amide (naturally occuring urinary enzyme, pH 8.0, 22°C); 0.099 mM for Pro-Phe-Arg-4-methylcoumarin 7-amide (recombinant enzyme from liver, pH 8.0, 22°C); 0.112 mM for Pro-Phe-Arg-4-methylcoumarin 7-amide (recombinant enzyme from pancreas, pH 8.0, 22°C); 0.114 mM for Pro-Phe-Arg-4-methylcoumarin 7-amide (recombinant enzyme from salivary gland, pH 8.0, 22°C); 0.12 mM for DL-Val-Leu-Arg-p-nitroanilide (recombinant enzyme from liver, pH 8.0, 22°C); 0.14 mM for DL-Val-Leu-Arg-p-nitroanilide (natural urinary enzyme, pH 8.0, 22°C); 0.154 mM for DL-Val-Leu-Arg-p-nitroanilide (recombinant enzyme from salivary gland, pH 8.0, 22°C); 0.158 mM for DL-Val-Leu-Arg-p-nitroanilide (recombinant enzyme from pancreas, pH 8.0, 22°C); 0.516 mM for succinyl-Val-Pro-Phe-thiobenzyl ester (naturally occuring urinary enzyme, pH 8.0, 22°C); 0.668 mM for succinyl-Val-Pro-Phe-thiobenzyl ester (recombinant enzyme from liver, pH 8.0, 22°C); 0.764 mM for succinyl-Val-Pro-Phe-thiobenzyl ester (recombinant enzyme from salivary gland, pH 8.0, 22°C); 0.842 mM for succinyl-Val-Pro-Phe-thiobenzyl ester (recombinant enzyme from pancreas, pH 8.0, 22°C); 58.8 mM for DL-Val-Leu-Arg-p-nitroanilide (natural urinary enzyme, pH 8.0, 22°C)
kcat: 0.8 s-1 for DL-Val-Leu-Arg-p-nitroanilide (recombinant enzyme from liver, pH 8.0, 22°C); 1.07 s-1 for DL-Val-Leu-Arg-p-nitroanilide (recombinant salivary enzyme, pH 8.0, 22°C); 1.16 s-1 for DL-Val-Leu-Arg-p-nitroanilide (recombinant pancreatic enzyme, pH 8.0, 22°C); 2 s-1 for succinyl-Val-Pro-Phe-thiobenzyl ester (recombinant enzyme from liver and naturally occuring urinary enzyme, pH 8.0, 22°C); 5.3 s-1 for Pro-Phe-Arg-4-methylcoumarin 7-amide (recombinant enzyme from liver, pH 8.0, 22°C); 6.1 s-1 for Pro-Phe-Arg-4-methylcoumarin 7-amide (naturally occuring urinary enzyme, pH 8.0, 22°C); 7.3 s-1 for Pro-Phe-Arg-4-methylcoumarin 7-amide (recombinant salivary enzyme, pH 8.0, 22°C); 7.4 s-1 for Pro-Phe-Arg-4-methylcoumarin 7-amide (recombinant pancreatic enzyme, pH 8.0, 22°C); 27 s-1 for succinyl-Val-Pro-Phe-thiobenzyl ester (recombinant pancreatic enzyme, pH 8.0, 22°C); 29 s-1 for succinyl-Val-Pro-Phe-thiobenzyl ester (recombinant salivary enzyme, pH 8.0, 22°C)
Specific activity: 1.53 µmol/min/mg
Source tissue: liver; pancreas; salivary gland
Post-translational modification: side-chain modification (glycoprotein)
Subunits: x * 34000 or x * 37000, the two molecular species represent differentially glycosylated forms
Molecular weight: 34000 Da (x * 34000 or x * 37000, the two molecular species represent differentially glycosylated forms); 37000 Da (x * 34000 or x * 37000, the two molecular species represent differentially glycosylated forms)
pH optimum: 8 (assay at)
Temperature optimum: 22 °C (assay at)
Cloning: DNA sequence determination, expression of prokallikrein in Pichia pastoris
Purification: recombinant from Pichia pastoris

Ohnishi, N.; Ikekita, M.; Atomi, Y.; Kizuki, K.; Moriya, H.; Kondo, K.; Yamada, H.; Tsugita, A. Canine pancreatic kallikrein: enzyme isolation and characterization (1992), Protein Seq. Data Anal., 5, 1-5.
Organisms: Canis lupus familiaris, Sus scrofa
Protein: kallikrein A and B [Canis lupus familiaris]
Natural substrates and products: polypeptide + H2O -> peptides [Sus scrofa, Canis lupus familiaris]
Substrates and products: Pro-Phe-Arg-7-amido-4-methylcoumarin + H2O -> Pro-Phe-Arg + 7-amino-4-methylcoumarin [Sus scrofa]
Inhibitors (-): chymostatin [Canis lupus familiaris]; Soybean trypsin inhibitor (kallikrein B is inhibited, kallikrein A not) [Canis lupus familiaris]
Source tissue: pancreas [Sus scrofa, Canis lupus familiaris]
Subunits: x * 4000 + x * 16000, kallikrein B, SDS-PAGE after reduction with 2-mercaptoethanol [Canis lupus familiaris]; x * 33000, kallikrein A, SDS-PAGE [Canis lupus familiaris]; x * 27000, kallikrein B, SDS-PAGE [Canis lupus familiaris]; x * 11000 + x * 16000, kallikrein A, SDS-PAGE after reduction with 2-mercaptoethanol [Canis lupus familiaris]
Molecular weight: 11000 Da (x * 11000 + x * 16000, kallikrein A, SDS-PAGE after reduction with 2-mercaptoethanol) [Canis lupus familiaris]; 16000 Da (x * 4000 + x * 16000, kallikrein B, SDS-PAGE after reduction with 2-mercaptoethanol) [Canis lupus familiaris]; 16000 Da (x * 11000 + x * 16000, kallikrein A, SDS-PAGE after reduction with 2-mercaptoethanol) [Canis lupus familiaris]; 27000 Da (x * 27000, kallikrein B, SDS-PAGE) [Canis lupus familiaris]; 33000 Da (kallikrein B, gel filtration) [Canis lupus familiaris]; 36000 Da (kallikrein A, gel filtration) [Canis lupus familiaris]
pH optimum: 8.4 [Canis lupus familiaris]

Fujimoto, Y.; Suzuki, C.; Watanabe, Y.; Matsuda, Y.; Akihama, S. Purification and characterization of a kallikrein from human submaxillary glands (1990), Biochem. Med. Metab. Biol., 44, 218-227.
Organisms: Homo sapiens
Natural substrates and products: polypeptide + H2O -> peptides
Substrates and products: acetyl-Phe-Arg methyl ester + H2O -> acetyl-Phe-Arg + methanol; D-Ile-Pro-Arg-4-nitroanilide + H2O -> D-Ile-Pro-Arg + 4-nitroaniline (weak activity); D-Pro-Phe-Arg-4-nitroanilide + H2O -> D-Pro-Phe-Arg + 4-nitroaniline (weak activity); D-Val-Leu-Arg-p-nitroanilide + H2O -> D-Val-Leu-Arg + p-nitroaniline (weak activity); D-Val-Leu-Lys-4-nitroanilide + H2O -> D-Val-Leu-Lys + 4-nitroaniline (weak activity); kininogen + H2O -> kinin + ?; low-molecular-weight kininogen + H2O -> kallidin + kinin; N-alpha-benzoyl-L-Arg methyl ester + H2O -> N-alpha-benzoyl-L-Arg + methanol; N-alpha-benzoyl-L-Lys methyl ester + H2O -> N-alpha-benzoyl-L-Lys + methanol; Tosyl-Arg methyl ester + H2O -> Tosyl-Arg + methanol
Inhibitors (-): PMSF; tosyl-L-Lys-chloromethylketone
Specific activity: 96.5 µmol/min/mg (purified enzyme)
Localisation: extracellular (secretion)
Source tissue: submandibular gland; submaxillary gland; urine
Post-translational modification: proteolytic modification (preprokallikrein consists of 262 amino acid residues)
Purification: 1460fold; large scale

Lu, H.S.; Hsu, Y.R.; Narhi, L.O.; Karkare, S.; Lin, F.K. Purification and characterization of human tissue prokallikrein and kallikrein isoforms expressed in Chinese hamster ovary cells (1996), Protein Expr. Purif., 8, 227-237.
Organisms: Homo sapiens
Natural substrates and products: polypeptide + H2O -> peptides
Post-translational modification: side-chain modification (both kallikrein and prokallikrein display multiple molecular forms with differences in both molecular sizes and charges. The structural differences are found to be due to glycosylation, with the high-molecular-weight species glycosylated at three Asn-linked sites and the low-molecular-weight species at two of the three Asn-linked sites. The multiply charged kallikrein isoforms are derived from different numbers of sialic acids attached at the detected Asn-linked carbohydrates)
Cloning: expression of recombinant human prokallikrein and kallikrein in engineered Chinese hamster ovary cells

Lu, H.S.; Hsu, Y.R.; Lu, L.I.; Ruff, D.; Lyons, D.; Lin, F.K. Isolation and characterization of human tissue kallikrein produced in Escherichia coli: biochemical comparison to the enzymatically inactive prokallikrein and methionyl kallikrein (1996), Protein Expr. Purif., 8, 215-226.
Organisms: Homo sapiens
Natural substrates and products: polypeptide + H2O -> peptides
Substrates and products: D-Val-Leu-Arg-p-nitroanilide + H2O -> D-Val-Leu-Arg + p-nitroaniline; N-alpha-acetyl-Phe-Arg ethyl ester + H2O -> N-alpha-acetyl-Phe-Arg + ethanol
Post-translational modification: proteolytic modification (zymogen: prokallikrein)
Subunits: x * 29000, SDS-PAGE under reducing conditions
Molecular weight: 29000 Da (x * 29000, SDS-PAGE under reducing conditions)
Cloning: expression in Escherichia coli

Geiger, R.; Miska, W. Human tissue kallikrein (1988), Methods Enzymol., 163, 102-115.
Organisms: Homo sapiens
Natural substrates and products: polypeptide + H2O -> peptides
Substrates and products: D-Val-Leu-Arg-p-nitroanilide + H2O -> D-Val-Leu-Arg + p-nitroaniline; kininogen + H2O -> kinin + ?; low-molecular-weight kininogen + H2O -> kallidin + kinin; N-alpha-acetyl-Phe-Arg ethyl ester + H2O -> N-alpha-acetyl-Phe-Arg + ethanol
Localisation: extracellular (secretion)
Source tissue: intestine (small and large); kidney; pancreas; prostate gland; salivary gland; seminal plasma; urine
Temperature optimum: 37 °C (assay at)
pH stability: 2 (immediate irreversible inactivation)
Storage: -30°C, purified urinary enzyme, stable for 1 year; 20°C, purified urinary enzyme, 0.02% w/v NaN3, neutral pH, stable for more than 14 days; 4°C, purified urinary enzyme, 0.02% w/v NaN3, stable for more than 6 months
Purification: to homogeneity

Bailey, G.S. Rat pancreas kallikrein (1988), Methods Enzymol., 163, 115-128.
Organisms: Rattus norvegicus
Natural substrates and products: polypeptide + H2O -> peptides
Substrates and products: benzyloxycarbonyl-Arg methyl ester + H2O -> benzyloxycarbonyl-Arg + methanol; Benzyloxycarbonyl-Lys methyl ester + H2O -> Benzyloxycarbonyl-Lys + methanol; N-alpha-acetyl-Tyr ethyl ester + H2O -> N-alpha-acetyl-Tyr + ethanol; N-alpha-benzoyl-L-Arg ethyl ester + H2O -> N-alpha-benzoyl-L-Arg + ethanol; Tosyl-Arg methyl ester + H2O -> Tosyl-Arg + methanol
Specific activity: 315 µmol/min/mg (purified kallikrein A); 323 µmol/min/mg (purified kallikrein B)
Post-translational modification: proteolytic modification (zymogen: prokallikrein); proteolytic modification (activation by trypsin)
Subunits: monomer (1 * 36500, prokallikrein A, SDS-PAGE); monomer (1* 38400, prokallikrein B, SDS-PAGE)
Molecular weight: 35900 Da (prokallikrein A, gel filtration); 36500 Da (1 * 36500, prokallikrein A, SDS-PAGE); 37400 Da (prokallikrein B, gel filtration)
Purification: prokallikrein A and B; to homogeneity

Chao, J.; Chao, L. Rat urinary kallikrein (1988), Methods Enzymol., 163, 128-143.
Organisms: Rattus norvegicus
Natural substrates and products: polypeptide + H2O -> peptides
Substrates and products: D-Val-Leu-Arg-p-nitroanilide + H2O -> D-Val-Leu-Arg + p-nitroaniline; kininogen + H2O -> kinin + ? (high molecular weight kininogen from human and rat); kininogen + H2O -> bradykinin + kinin heavy chain + kinin light chain (cleavage of rat kininogen at Arg-Arg and Arg-Ser); low-molecular-weight kininogen + H2O -> kallidin + kinin (bovine or human); Tosyl-Arg methyl ester + H2O -> Tosyl-Arg + methanol
Activators (+): bovine serum albumin (1 mg/ml, activates); Brij-58 (0.1%, activates); deoxycholate (0.1%, activates); Lima-bean trypsin inhibitor (0.017 mg/ml, activates); Lubrol Px (0.1%, activates); ovomucoid trypsin inhibitor (0.017 mg/ml, activates); Triton X-100 (0.1%, activates)
Inhibitors (-): amiloride; Aprotinin; benzamidine; diisopropyl fluorophosphate (at a slow rate); kallikrein antibody; leupeptin; Pentamidine; Phe-Phe-Arg-CH2Cl; Soybean trypsin inhibitor
Localisation: extracellular (secretion)
Source tissue: kidney; urine
Post-translational modification: proteolytic modification (urinary and renal kallikrein exist in both active and proenzyme form); proteolytic modification (activation by trypsin); side-chain modification (multiple forms are due at least in part to varying carbohydrates)
Subunits: monomer (1 * 38000, SDS-PAGE)
Molecular weight: 38000 Da (gel filtration)
pH optimum: 7.4 (assay at)
Temperature optimum: 25 °C (assay at)
Thermal stability: 55 °C (18 h, 70% of the activity is retained); 100 °C (5 min, 60% loss of activity)
Stability: freezing and thawing results in at least three-fold increase of specific activity
Storage: -20°C, 0.1 N NaCl, 0.01 M sodium phosphate buffer, pH 7.0, stable for months; 4°C, stable for weeks

Jones, T.H.; Figueroa, C.D.; Smith, C.; Cullen, D.R.; Bhoola, K.D. Characterization of a tissue kallikrein in human prolactin-secreting aenomas (1990), J. Endocrinol., 124, 327-331.
Organisms: Homo sapiens
Natural substrates and products: polypeptide + H2O -> peptides
Localisation: Golgi apparatus
Source tissue: hypophysis (anterior); hypophysis (prolactin-secreting adenomas)

Oliva, M.L.; Mendes, C.R.; Juliano, M.A.; Chagas, J.R.; Rosa, J.C.; Greene, L.J.; Sampaio, M.U.; Sampaio, C.A. Characterization of a tissue kallikrein inhibitor isolated from Bauhinia bauhinioides seeds: inhibition of the hydrolysis of kininogen related substrates (1999), Immunopharmacology, 45, 163-169.
Organisms: Homo sapiens, Sus scrofa
Protein: commercial product [Sus scrofa]
Natural substrates and products: polypeptide + H2O -> peptides [Homo sapiens, Sus scrofa]
Substrates and products: Pro-Phe-Arg-7-amido-4-methylcoumarin + H2O -> Pro-Phe-Arg + 7-amino-4-methylcoumarin [Homo sapiens, Sus scrofa]
Inhibitors (-): Bauhinia bauhinioides trypsin inhibitor II (i.e. BbTI-II; N-terminal sequence of the protein is SVVVDTNGQPVSNGADAYYLV) [Sus scrofa]; no inhibition by Bauhinia bauhinioides trypsin inhibitor I [Homo sapiens, Sus scrofa]
Ki: 0.000002 mM for Bauhinia bauhinioides trypsin inhibitor II (pH 8.0, 37°C) [Sus scrofa]
Localisation: extracellular (secretion) [Homo sapiens]
Source tissue: pancreas [Homo sapiens, Sus scrofa]; urine [Homo sapiens]
pH optimum: 8 (assay at) [Homo sapiens, Sus scrofa]
Temperature optimum: 37 °C (assay at) [Homo sapiens, Sus scrofa]

Del Nery, E.; Chagas, J.R.; Juliano, M.A.; Juliano, L.; Prado, E.S. Comparison of human and porcine tissue kallikrein substrate specificities (1999), Immunopharmacology, 45, 151-157.
Organisms: Homo sapiens, Sus scrofa
Protein: form B [Sus scrofa]
Natural substrates and products: polypeptide + H2O -> peptides [Homo sapiens, Sus scrofa]
Substrates and products: substrate specificity study [Homo sapiens, Sus scrofa]; o-aminobenzoyl-FRSSR-N-(2,4-dinitrophenyl)ethylene diamine + H2O -> o-aminobenzoyl-FR + SSR-N-(2,4-dinitrophenyl)ethylene diamine (sequence spanning the scissile Arg-Ser bond in human kininogen) [Homo sapiens, Sus scrofa]; o-aminobenzoyl-FRSVQ-N-(2,4-dinitrophenyl)ethylene diamine + H2O -> o-aminobenzoyl-FR + SVQ-N-(2,4-dinitrophenyl)ethylene diamine (sequence spanning the scissile Arg-Ser bond in bovine kininogen) [Homo sapiens, Sus scrofa]; o-aminobenzoyl-GFSPFRSSRIGEIKEEQ-N-(2,4-dinitrophenyl)ethylene diamine + H2O -> o-aminobenzoyl-GFSPFR + SSRIGEIKEEQ-N-(2,4-dinitrophenyl)ethylene diamine (sequence spanning the scissile Arg-Ser bond in human kininogen) [Homo sapiens, Sus scrofa]; o-aminobenzoyl-GFSPFRSSRQ-N-(2,4-dinitrophenyl)ethylene diamine + H2O -> o-aminobenzoyl-GFSPFR + SSRQ-N-(2,4-dinitrophenyl)ethylene diamine (sequence spanning the scissile Arg-Ser bond in human kininogen) [Homo sapiens, Sus scrofa]; o-aminobenzoyl-GFSPFRSVQ-N-(2,4-dinitrophenyl)ethylene diamine + H2O -> o-aminobenzoyl-GFSPFR + SVQ-N-(2,4-dinitrophenyl)ethylene diamine (sequence spanning the scissile Arg-Ser bond in bovine kininogen) [Homo sapiens, Sus scrofa]; o-aminobenzoyl-GFSPFRSVQVMKYEGSQ-N-(2,4-dinitrophenyl)ethylene diamine + H2O -> o-aminobenzoyl-GFSPFR + SVQVMKYEGSQ-N-(2,4-dinitrophenyl)ethylene diamine (sequence spanning the scissile Arg-Ser bond in bovine kininogen) [Homo sapiens, Sus scrofa]; o-aminobenzoyl-LMKRP-N-(2,4-dinitrophenyl)ethylene diamine + H2O -> o-aminobenzoyl-LM + KRP-N-(2,4-dinitrophenyl)ethylene diamine (low activity) [Homo sapiens, Sus scrofa]; o-aminobenzoyl-LMKRP-N-(2,4-dinitrophenyl)ethylene diamine + H2O -> o-aminobenzoyl-LM + KRP-N-(2,4-dinitrophenyl)ethylene diamine (sequence spanning the scissile Met-Lys bond in human and bovine kininogen) [Homo sapiens]; o-aminobenzoyl-QPLGMISLMKRP-N-(2,4-dinitrophenyl)ethylene diamine + H2O -> o-aminobenzoyl-QPLGMISLM + KRP-N-(2,4-dinitrophenyl)ethylene diamine (sequence spanning the scissile Met-Lys bond in human kininogen) [Homo sapiens, Sus scrofa]; o-aminobenzoyl-QPLGQTSLMKRP-N-(2,4-dinitrophenyl)ethylene diamine + H2O -> o-aminobenzoyl-QPLGQTSLM + KRP-N-(2,4-dinitrophenyl)ethylene diamine (sequence spanning the scissile Met-Lys bond in bovine kininogen) [Homo sapiens, Sus scrofa]
KM: 0.0002 mM for o-aminobenzoyl-FRSSR-N-(2,4-dinitrophenyl)ethylene diamine (pH 9.0, 30°C) [Homo sapiens]; 0.0003 mM for o-aminobenzoyl-QPLGQTSLMKRP-N-(2,4-dinitrophenyl)ethylene diamine (pH 9.0, 30°C) [Sus scrofa]; 0.00035 mM for o-aminobenzoyl-GFSPFRSVQ-N-(2,4-dinitrophenyl)ethylene diamine (pH 9.0, 30°C) [Homo sapiens]; 0.0004 mM for o-aminobenzoyl-GFSPFRSSRQ-N-(2,4-dinitrophenyl)ethylene diamine (pH 9.0, 30°C) [Homo sapiens]; 0.00041 mM for o-aminobenzoyl-GFSPFRSVQVMKYEGSQ-N-(2,4-dinitrophenyl)ethylene diamine (pH 9.0, 30°C) [Homo sapiens]; 0.00051 mM for o-aminobenzoyl-GFSPFRSVQVMKYEGSQ-N-(2,4-dinitrophenyl)ethylene diamine (pH 9.0, 30°C) [Sus scrofa]; 0.0006 mM for o-aminobenzoyl-FRSSR-N-(2,4-dinitrophenyl)ethylene diamine (pH 9.0, 30°C) [Sus scrofa]; 0.00076 mM for o-aminobenzoyl-GFSPFRSSRQ-N-(2,4-dinitrophenyl)ethylene diamine (pH 9.0, 30°C) [Sus scrofa]; 0.0009 mM for o-aminobenzoyl-FRSVQ-N-(2,4-dinitrophenyl)ethylene diamine (pH 9.0, 30°C) [Homo sapiens]; 0.0014 mM for o-aminobenzoyl-GFSPFRSVQ-N-(2,4-dinitrophenyl)ethylene diamine (pH 9.0, 30°C) [Sus scrofa]; 0.0023 mM for o-aminobenzoyl-LMKRP-N-(2,4-dinitrophenyl)ethylene diamine (pH 9.0, 30°C) [Homo sapiens]; 0.0039 mM for o-aminobenzoyl-QPLGMISLMKRP-N-(2,4-dinitrophenyl)ethylene diamine (pH 9.0, 30°C) [Sus scrofa]; 0.0042 mM for o-aminobenzoyl-QPLGMISLMKRP-N-(2,4-dinitrophenyl)ethylene diamine (pH 9.0, 30°C) [Homo sapiens]; 0.0047 mM for o-aminobenzoyl-LMKRP-N-(2,4-dinitrophenyl)ethylene diamine (pH 9.0, 30°C) [Sus scrofa]; 0.0067 mM for o-aminobenzoyl-GFSPFRSSRIGEIKEEQ-N-(2,4-dinitrophenyl)ethylene diamine (pH 9.0, 30°C) [Homo sapiens]; 0.0073 mM for o-aminobenzoyl-FRSVQ-N-(2,4-dinitrophenyl)ethylene diamine (pH 9.0, 30°C) [Sus scrofa]; 0.0104 mM for o-aminobenzoyl-GFSPFRSSRIGEIKEEQ-N-(2,4-dinitrophenyl)ethylene diamine (pH 9.0, 30°C) [Sus scrofa]; 0.0455 mM for o-aminobenzoyl-QPLGQTSLMKRP-N-(2,4-dinitrophenyl)ethylene diamine (pH 9.0, 30°C) [Homo sapiens]
kcat: 0.04 s-1 for o-aminobenzoyl-LMKRP-N-(2,4-dinitrophenyl)ethylene diamine (pH 9.0, 30°C) [Homo sapiens]; 0.076 s-1 for o-aminobenzoyl-LMKRP-N-(2,4-dinitrophenyl)ethylene diamine (pH 9.0, 30°C) [Sus scrofa]; 0.4 s-1 for o-aminobenzoyl-QPLGMISLMKRP-N-(2,4-dinitrophenyl)ethylene diamine (pH 9.0, 30°C) [Sus scrofa]; 0.6 s-1 for o-aminobenzoyl-QPLGQTSLMKRP-N-(2,4-dinitrophenyl)ethylene diamine (pH 9.0, 30°C) [Sus scrofa]; 0.9 s-1 for o-aminobenzoyl-FRSVQ-N-(2,4-dinitrophenyl)ethylene diamine (pH 9.0, 30°C) [Homo sapiens]; 0.94 s-1 for o-aminobenzoyl-GFSPFRSVQ-N-(2,4-dinitrophenyl)ethylene diamine (pH 9.0, 30°C) [Homo sapiens]; 1 s-1 for o-aminobenzoyl-GFSPFRSSRQ-N-(2,4-dinitrophenyl)ethylene diamine (pH 9.0, 30°C) [Sus scrofa]; 1.1 s-1 for o-aminobenzoyl-QPLGQTSLMKRP-N-(2,4-dinitrophenyl)ethylene diamine (pH 9.0, 30°C) [Homo sapiens]; 1.4 s-1 for o-aminobenzoyl-FRSSR-N-(2,4-dinitrophenyl)ethylene diamine (pH 9.0, 30°C) [Homo sapiens]; 1.5 s-1 for o-aminobenzoyl-GFSPFRSVQVMKYEGSQ-N-(2,4-dinitrophenyl)ethylene diamine (pH 9.0, 30°C) [Homo sapiens]; 1.6 s-1 for o-aminobenzoyl-FRSVQ-N-(2,4-dinitrophenyl)ethylene diamine (pH 9.0, 30°C) [Sus scrofa]; 3 s-1 for o-aminobenzoyl-GFSPFRSSRIGEIKEEQ-N-(2,4-dinitrophenyl)ethylene diamine (pH 9.0, 30°C) [Homo sapiens]; 3.1 s-1 for o-aminobenzoyl-GFSPFRSSRIGEIKEEQ-N-(2,4-dinitrophenyl)ethylene diamine (pH 9.0, 30°C) [Sus scrofa]; 4 s-1 for o-aminobenzoyl-GFSPFRSVQ-N-(2,4-dinitrophenyl)ethylene diamine (pH 9.0, 30°C) [Sus scrofa]; 7 s-1 for o-aminobenzoyl-FRSSR-N-(2,4-dinitrophenyl)ethylene diamine (pH 9.0, 30°C) [Sus scrofa]; 7.1 s-1 for o-aminobenzoyl-QPLGMISLMKRP-N-(2,4-dinitrophenyl)ethylene diamine (pH 9.0, 30°C) [Homo sapiens]; 7.5 s-1 for o-aminobenzoyl-GFSPFRSSRQ-N-(2,4-dinitrophenyl)ethylene diamine (pH 9.0, 30°C) [Homo sapiens]; 40.1 s-1 for o-aminobenzoyl-GFSPFRSVQVMKYEGSQ-N-(2,4-dinitrophenyl)ethylene diamine (pH 9.0, 30°C) [Sus scrofa]
pH optimum: 9 (assay at) [Homo sapiens, Sus scrofa]
Temperature optimum: 30 °C (assay at) [Homo sapiens]

Pimenta, D.C.; Chao, J.; Chao, L.; Juliano, M.A.; Juliano, L. Specificity of human tissue kallikrein towards substrates containing Phe-Phe pair of amino acids (1999), Biochem. J., 339, 473-479.
Organisms: Homo sapiens
Natural substrates and products: polypeptide + H2O -> peptides
Substrates and products: kininogen + H2O -> kinin + ?; substrate specificity study
Localisation: extracellular (secretion)
Source tissue: urine
Subunits: x * 14000 + x * 18000, SDS-PAGE under reducing conditions
Molecular weight: 14000 Da (x * 14000 + x * 18000, SDS-PAGE under reducing conditions); 18000 Da (x * 14000 + x * 18000, SDS-PAGE under reducing conditions)
pH optimum: 9 (assay at)
Temperature optimum: 37 °C (assay at)